Reaction catalysed:
- Hydrolysis of (1->6)-alpha-D-glucosidic linkages to branches with degrees of polymerization of three or four glucose residues in limit dextrin
Pathways recorded on its proteins:
- Glycan degradation; glycogen degradation (62)

Swiss-Prot proteins (62 in 62 organisms):
- Citrobacter koseri (strain ATCC BAA-895 / CDC 4225-83 / SGSC4696): glgX (A8AQY2)
- Cronobacter sakazakii (strain ATCC BAA-894) (Enterobacter sakazakii): glgX (A7MGF3)
- Dickeya chrysanthemi (Pectobacterium chrysanthemi) (Erwinia chrysanthemi): glgX (Q8KR69)
- Enterobacter sp. (strain 638): glgX (A4WFL4)
- Erwinia tasmaniensis (strain DSM 17950 / CFBP 7177 / CIP 109463 / NCPPB 4357 / Et1/99): glgX (B2VJR7)
- Escherichia coli (strain 55989 / EAEC): glgX (B7L4W3)
- Escherichia coli (strain ATCC 8739 / DSM 1576 / NBRC 3972 / NCIMB 8545 / WDCM 00012 / Crooks): glgX (B1IP33)
- Escherichia coli (strain K12 / DH10B): glgX (B1X776)
- Escherichia coli (strain K12 / MC4100 / BW2952): glgX (C4ZVY1)
- Escherichia coli (strain K12): glgX (P15067)
- Escherichia coli (strain SE11): glgX (B6I2Z7)
- Escherichia coli (strain SMS-3-5 / SECEC): glgX (B1LI92)
- Escherichia coli (strain UTI89 / UPEC): glgX (Q1R5J5)
- Escherichia coli O127:H6 (strain E2348/69 / EPEC): glgX (B7UKY8)
- Escherichia coli O139:H28 (strain E24377A / ETEC): glgX (A7ZSW4)
- Escherichia coli O157:H7: glgX (Q8X6X8)
- Escherichia coli O157:H7 (strain EC4115 / EHEC): glgX (B5YUI7)
- Escherichia coli O17:K52:H18 (strain UMN026 / ExPEC): glgX (B7NE41)
- Escherichia coli O1:K1 / APEC: glgX (A1AGW4)
- Escherichia coli O45:K1 (strain S88 / ExPEC): glgX (B7MDR6)
- Escherichia coli O6:H1 (strain CFT073 / ATCC 700928 / UPEC): glgX (Q8FCR8)
- Escherichia coli O6:K15:H31 (strain 536 / UPEC): glgX (Q0TC28)
- Escherichia coli O7:K1 (strain IAI39 / ExPEC): glgX (B7NMJ6)
- Escherichia coli O8 (strain IAI1): glgX (B7M2J4)
- Escherichia coli O81 (strain ED1a): glgX (B7N1M3)
- Escherichia coli O9:H4 (strain HS): glgX (A8A5P1)
- Escherichia fergusonii (strain ATCC 35469 / DSM 13698 / CCUG 18766 / IAM 14443 / JCM 21226 / LMG 7866 / NBRC 102419 / NCTC 12128 / CDC 0568-73): glgX (B7LSE2)
- Klebsiella pneumoniae subsp. pneumoniae (strain ATCC 700721 / MGH 78578): glgX (A6TF50)
- Klebsiella variicola (strain 342) (Klebsiella pneumoniae): glgX (B5XTQ8)
- Pectobacterium atrosepticum (strain SCRI 1043 / ATCC BAA-672) (Erwinia carotovora subsp. atroseptica): glgX (Q6CZK1)
- Pectobacterium carotovorum subsp. carotovorum (strain PC1): glgX (C6DH78)
- Salmonella agona (strain SL483): glgX (B5F8Q3)
- Salmonella choleraesuis (strain SC-B67): glgX (Q57IT9)
- Salmonella dublin (strain CT_02021853): glgX (B5FKF6)
- Salmonella enteritidis PT4 (strain P125109): glgX (B5R396)
- Salmonella gallinarum (strain 287/91 / NCTC 13346): glgX (B5R7H8)
- Salmonella heidelberg (strain SL476): glgX (B4T869)
- Salmonella newport (strain SL254): glgX (B4SVN4)
- Salmonella paratyphi A (strain AKU_12601): glgX (B5BHI1)
- Salmonella paratyphi A (strain ATCC 9150 / SARB42): glgX (Q5PM07)
- Salmonella paratyphi B (strain ATCC BAA-1250 / SPB7): glgX (A9MTV3)
- Salmonella paratyphi C (strain RKS4594): glgX (C0Q0L1)
- Salmonella schwarzengrund (strain CVM19633): glgX (B4TY88)
- Salmonella typhi: glgX (Q8Z234)
- Salmonella typhimurium (strain LT2 / SGSC1412 / ATCC 700720): glgX (Q8ZLG6)
- Serratia proteamaculans (strain 568): glgX (A8GKU9)
- Shigella boydii serotype 18 (strain CDC 3083-94 / BS512): glgX (B2U4G1)
- Shigella boydii serotype 4 (strain Sb227): glgX (Q31VJ2)
- Shigella dysenteriae serotype 1 (strain Sd197): glgX (Q32AV4)
- Shigella flexneri: glgX (Q83J89)
- Shigella flexneri serotype 5b (strain 8401): glgX (Q0SZN3)
- Shigella sonnei (strain Ss046): glgX (Q3YW94)
- Yersinia enterocolitica serotype O:8 / biotype 1B (strain NCTC 13174 / 8081): glgX (A1JSI8)
- Yersinia pestis: glgX (Q8ZA76)
- Yersinia pestis (strain Pestoides F): glgX (A4TQV1)
- Yersinia pestis bv. Antiqua (strain Angola): glgX (A9R5L9)
- Yersinia pestis bv. Antiqua (strain Antiqua): glgX (Q1C1E0)
- Yersinia pestis bv. Antiqua (strain Nepal516): glgX (Q1CDL4)
- Yersinia pseudotuberculosis serotype I (strain IP32953): glgX (Q664I3)
- Yersinia pseudotuberculosis serotype IB (strain PB1/+): glgX (B2K6G0)
- Yersinia pseudotuberculosis serotype O:1b (strain IP 31758): glgX (A7FNX4)
- Yersinia pseudotuberculosis serotype O:3 (strain YPIII): glgX (B1JHX8)

This is EC 3.2.1.196, limit dextrin alpha-1,6-maltotetraose-hydrolase.
Other names: glycogen debranching enzyme
Class: Hydrolases (EC 3.-.-.-) > Glycosylases (EC 3.2.-.-) > Glycosidases, i.e. enzymes hydrolyzing O- and S-glycosyl compounds (EC 3.2.1.-)
Comments:
- This bacterial enzyme catalyzes a reaction similar to EC 3.2.1.33.
- However, while EC 3.2.1.33 removes single glucose residues linked by 1,6-alpha-linkage, and thus requires the additional activity of EC 2.4.1.25 to act on limit dextrins formed by EC 2.4.1.1, this enzyme removes maltotriose and maltotetraose chains that are attached by 1,6-alpha-linkage to the limit dextrin main chain, generating a debranched limit dextrin without a need for another enzyme.
